Kinetic measurements of one enzymatic reaction
Mycobacterium tuberculosis: mycothione reductase (EC 1.8.1.15), mtr (P9WHH3). Source: Expression, purification, and characterization of Mycobacterium tuberculosis mycothione reductase (PMID 10512639).
  forward direction; cofactor FAD; rate law Ping Pong Bi Bi; recombinant; pH 7.6; concentration(Desmyoinositol mycothione) 0.0002 to 0.001 M, Km(NADPH) 7.7e-06 ± 5e-07 M, concentration(NADPH) 5e-06 to 2e-05 M, Km(Desmyoinositol mycothione) 0.00051 ± 4e-05 M

Reaction: H+ + NADPH + Desmyoinositol mycothione <-> NADP+ + 2 Desmyoinositol mycothiol (SABIO-RK)
MetaNetX Reaction: MNXR172474